Chorismate synthase (gene AROC, UniProt C0MGL3, HMDBP12878); also called CS, 5-enolpyruvylshikimate-3-phosphate phospholyase

Organism: Streptococcus equi subsp. zooepidemicus H70
EC: 4.2.3.5
Specific function: Catalyzes the anti-1,4-elimination of the C-3 phosphate and the C-6 proR hydrogen from 5-enolpyruvylshikimate-3-phosphate (EPSP) to yield chorismate, which is the branch point compound that serves as the starting substrate for the three terminal pathways of aromatic amino acid biosynthesis. This reaction introduces a second double bond into the aromatic ring system.
Domains: Chorismate_synt (PF01264)

Pathways
Biosynthesis of amino acids (map01230); Biosynthesis of secondary metabolites (map01110); chorismate biosynthesis; Phenylalanine, tyrosine and tryptophan biosynthesis (map00400)

Associated metabolites
D-Erythrose

Gene Ontology
Biological process: cellular amino acid biosynthetic process; aromatic amino acid family biosynthetic process; chorismate biosynthetic process
Molecular function: chorismate synthase activity

References
PMID 19325880